Candidate Homo sapiens genes, from OCR of the figure and alias matching: TGFB3, TGFB2, TGFB1

Caption: Putative mechanisms involved in fractional resurfacing-induced remodeling. Solid arrows denote direct involvement in specific processes, dotted arrows denote regulatory roles. The TGFβ pathway regulates fibroblast function both directly and indirectly through effects on immune cells. Both fibroblasts and immune cells also produce TGFβ. Paracrine signaling from apoptotic cells stimulates proliferation and differentiation of neighboring cells, and also modulate the inflammatory response. HSPs interact with TGFβ signaling and also serve as chaperones for the production of ECM components. Tissue biomechanics may be altered by both the microinjuries from fractional resurfacing and the ECM remodeling process, resulting in feedback regulation of fibroblast functions through mechanotransduction pathways. ECM, extracellular matrix; HSP, heat shock protein; TGFβ, transforming growth factor-β.
Paper: When Wounds Are Good for You: The Regenerative Capacity of Fractional Resurfacing and Potential Utility in Chronic Wound Prevention. Ben D. Leaker, et al. Adv Wound Care (New Rochelle). 2019 Dec 1;8(12):679-691. PMC6862960, Figure 4.
Pathway figure: When Wounds Are Good for You: The Regenerative Capacity of Fractional Resurfacing and Potential Utility in Chronic Wound Prevention
